5alpha-dihydrotestosterone sulfate (cpd37652) in ModelSEED biochemistry

formula C19H29O5S, charge -1; SMILES C[C@]12CCC(=O)C[C@@H]1CC[C@@H]1[C@@H]2CC[C@]2(C)[C@@H](OS(=O)(=O)[O-])CC[C@@H]12; InChIKey KYVPWJSGFKNNLD-ABEVXSGRSA-M

Synonyms: (5alpha,17beta)-3-oxoandrostan-17-yl sulfate; 3-oxo-5alpha-androstan-17beta-yl sulfate; 5alpha-dihydrotestosterone 17-sulfate

ChEBI 136982

Formed in:
- NADP + (3beta,5alpha,17beta)-3-hydroxyandrostan-17-yl sulfate <=> NADPH + H+ + 5alpha-dihydrotestosterone sulfate (rxn53425)
- NADP + (3beta,5alpha,17beta)-3-hydroxy-androstan-17-yl sulfate <=> NADPH + H+ + 5alpha-dihydrotestosterone sulfate (rxn53429)